Caption: sTREM2 ameliorates Aβ and tau pathology. a sTREM2 binds to fibrillar Aβ, thereby inhibiting its secondary nucleation and consequently slowing Aβ fibrillization. b sTREM2 binds to transgelin-2, activates it, and subsequently inhibits the RhoA-ROCK-GSK3β signaling pathway. This inhibition reduces tau hyperphosphorylation, thereby improving tau pathology. sTREM2, soluble triggering receptor expressed on myeloid cells 2; Aβ, amyloid-β
Paper: Roles of TREM2 in Alzheimer’s disease. Xiaoshan Qi, et al. Transl Neurodegener. 2025;14(NA). PMC12577446, F7
Pathway figure: sTREM2 ameliorates AB and tau pathology
